Tmem127 (MGI:MGI:1916720)
GO-CAM causal activity model. Organism: Mus musculus.

Annotated activities:
- Tmem127 acts causally upstream of or within regulation of TOR signaling [PMID 24334765]
- Tmem127 acts causally upstream of or within endosome organization [PMID 24334765]
- Tmem127 has small GTPase binding [GO_REF:0000008]
Other statements:
- Tmem127 (located in early endosome) [GO_REF:0000008]